Possible Homo sapiens genes, matched automatically to the figure's text: MYBPC2, HDAC4, MEF2C, LDHA, ENO3, MYOG, CHRND, CHRNG, PNPLA3, PIK3R1, FGR, COL1A2, COL15A1

Caption: Schematic of the potential role of MuRF1 in atrophy induced gene expression pathways. A: DEN-induced gene expression. DEN induces HDAC4 expression leading to increased MYOG expression, which then at least partly induces MuRF1. In turn, MuRF1 expression is necessary to support maximal HDAC4 and MYOG expression. Blunted HDAC4 expression in MuRF1 KO mice may result in decreased inhibition of MEF2c and its downstream contractile protein and metabolic enzyme gene targets. Blunted MYOG induction in MuRF1 KO mice may also lead to the subsequent blunted induction of genes linked to the neuromuscular junction, such as embryonic acetylcholine receptor subunits. Denervation also induces FOXO transcription factor expression that in parallel regulate MuRF1; unlike the HDAC4/MYOG pathway, FOXO induction appears to be independent of MuRF1 expression in this context. B: DEX-induced gene expression. DEX binding to the glucocorticoid receptor (GR) suppresses the activity of AP-1 that regulates genes encoding extracellular matrix (ECM) components like specific collagens, but in a MuRF1-independent manner. DEX-bound GRs also directly induce MuRF1 and FOXO transcription factors, which also target MuRF1; in turn MuRF1 is required for sustained DEX-induced FOXO (specifically FOXO1) expression. In addition, MuRF1 is required for full induction of specific genes encoding key cell signaling proteins such as the alpha regulatory subunit of phosphatidylinositol 3-kinase (PIK3R1) or enzymes involved in fat storage or metabolism, such as patatin-like phospholipase domain-containing protein 3 (PNPLA3, or adiponutrin). Induction of other direct GR target genes like FK506 binding protein 5 and the metallothionein 1 and 2 genes is unaffected by MuRF1 in this context, which is not shown in the schematic. COL1A2 and COL15A1, collagen 1A2 and collagen 15A1, respectively. Lines with arrowheads, activation of gene expression or transcription factor activity; lines with blunted ends, inhibition of gene expression or transcription factor activity. Factors in parentheses (MEF2c, AP-1) were not directly assayed for the influence of MuRF1 after DEN or DEX treatment.
Paper: Altered gene expression patterns in muscle ring finger 1 null mice during denervation- and dexamethasone-induced muscle atrophy. J. David Furlow, et al. Physiol Genomics. 2013 Dec 1;45(23):1168-1185. PMC3882710, Fig. 8
Pathway figure: The potential role of MuRF1 in atrophy induced gene expression pathways
